Pathway: menaquinone biosynthesis
Organism: Shewanella piezotolerans (strain WP3 / JCM 13877)

Class: Quinol/quinone metabolism

Sub-pathway: menaquinol from 1,4-dihydroxy-2-naphthoate
Step 2 of 2: Ubiquinone/menaquinone biosynthesis C-methyltransferase UbiE, gene ubiE (swp_0451), UniProt B8CI06, EC 2.1.1.163, 2.1.1.201
  a 2-demethylmenaquinol + S-adenosyl-L-methionine = a menaquinol + S-adenosyl-L-homocysteine + H(+) [RHEA:42640]
  a 2-methoxy-6-(all-trans-polyprenyl)benzene-1,4-diol + S-adenosyl-L-methionine = a 5-methoxy-2-methyl-3-(all-trans-polyprenyl)benzene-1,4-diol + S-adenosyl-L-homocysteine + H(+) [RHEA:28286]
  Evidence for the pathway: by sequence model
